SPI1: innate immunity interactions
Curated in InnateDB. Organism: Homo sapiens.

- SPI1 physically associates with BCL2A1 promoter (physical association; BCL2A1 DNA). chromatin immunoprecipitation assay, myeloblast, promyelocytic leukemia cell line, PMID 20200559
- SPI1 physically associates with FCER1A promoter (physical association). chromatin immunoprecipitation assay, mast cell, peripheral blood, PMID 24639354
- SPI1 physically associates with the FCER1A promoter (physical association). chromatin immunoprecipitation assay, mast cell, leukemia cell line, PMID 24639354
- SPI1 physically associates with the MS4A2 promoter (physical association). chromatin immunoprecipitation assay, mast cell, leukemia cell line, PMID 24639354